Salvianolic acid B protects against diabetic atherosclerosis via the Nrf2 signalling pathway
Cellular and Molecular Mechanisms of Diabetic Atherosclerosis: Herbal Medicines as a Potential Therapeutic Approach. Jinfan Tian, et al. Oxid Med Cell Longev. 2017;2017:9080869. PMC5572632, F2

Salvianolic acid B protects against diabetic atherosclerosis via the Nrf2 signalling pathway. Under normal conditions, Nrf2 constitutively binds to keap1, a negative regulator in the cytosol. Under high-glucose stress, Nrf2 is released from keap1 and translocates to the nucleus, enhancing the transcriptional activity of NADPH: quinine oxidoreductase 1 (NQO1), heme oxygenase-1 (HO-1), superoxide dismutase (SOD), and catalase (CAT). These antioxidant enzymes decrease the levels of ROS. Salvianolic acid B is capable of upregulating Nrf2 activity or inhibiting NOX generation directly. ARE: antioxidant-responsive element; HO-1: heme oxygenase-1; NQO1: quinine oxidoreductase 1; SOD: superoxide dismutase; CAT: catalase.

Text mining of the figure suggests these Homo sapiens genes: KEAP1, NQO1, CAT, MAF
Text mining of the figure suggests these Mus musculus genes: Keap1, Nqo1, Cat, Maf, 106821731
